Relations of Homo sapiens PIGX in KEGG, through Pathway Commons
These relations were computed from reaction records, so a cited paper may support only one of the underlying steps.

PIGX catalyses a step that follows the step catalysed by DOLPP1; PIGB; PIGV; POMT1.
PIGX catalyses a step that precedes the step catalysed by PIGB; PIGV [PMID 11226175, 15623507, 15635094]; POMT1.